Organism: Homo sapiens

Regulation collected from pathway and interaction resources:
- FOXP3 (Forkhead box protein P3) regulates transcription of [this gene product] [HTRIdb; PMID 20554955]

Intercellular roles and location: transmembrane, transmembrane predicted

Target: LINC00862
Identifier: A6NCI5
Protein name: Putative transmembrane protein encoded by LINC00862